Pathway figure: Metabolic scheme illustrating the mechanisms of response of Laribacter hongkongensis to different environment and stress as deduced from its genome sequence
Paper: Environmental adaptability and stress tolerance of Laribacter hongkongensis: a genome-wide analysis. Susanna KP Lau, et al. Cell Biosci. 2011;1:22-22. PMC3135505, F2

Caption: Metabolic scheme illustrating the mechanisms of response of Laribacter hongkongensis to different environment and stress as deduced from its genome sequence. Different environmental stresses and the corresponding genes in L. hongkongensis are shown as indicated (separated by broken lines). Line arrows indicate the flow of pathway. Solid arrows indicate the flow of substances through transporter. Transporters including uniporter, antiporter, symporter, and P-type ATPase are shown as blue rectangular box. ABC transporters are shown as composite figure of 2 circles, 2 ovals and 1 horizontal oval. Integrated view of central metabolism is presented as yellow circle. Integrated view of gene regulation is presented as light blue rectangle. arc, arginine deiminase; Cd2+, Cadmium(II) ion; Co2+, Cobalt(II) ion; Cu2+, Copper(II) ion; Fe3+, ferrous ion; H+, hydrogen ion; H2CO3, hydrogen carbonate; Mg2+, Magnesium(II) ion; Na+, Sodium ion; NH3, ammonia; Ni2+, Nickel(II) ion; K+, Potassium ion; ROS, reactive oxygen species; UreI, urea transporter; UV, ultraviolent light.
